auditory and vestibular system development enabled by kif15 (D.rerio)
Organism: Danio rerio
Type: Gene Ontology causal activity model
Gene products: kif15

Activities:
1. activity of kif15 [PMID 35370541]
   is causally upstream of or within semicircular canal development [PMID 35370541]
2. activity of kif15 [PMID 35370541]
   is causally upstream of or within posterior lateral line development [PMID 35370541]